Regulon: GlnR regulon
Organism: Streptococcus thermophilus CNRZ1066
Source: RegPrecise 3
Regulator type: Transcription factor
Regulation mode: repressor
Size: 15 genes in 7 operons
Method: comparative genomics reconstruction; positions are relative to the first gene's start codon
Biological process: Nitrogen assimilation
Effector: Phosphorylated NtrB, signal histidine kinase
Regulator family: MerR
Regulator locus tag: str1777
Regulog: GlnR - Streptococcaceae

Regulated operons:
Operon gdhA
  Site: ATGTCATAAATTCTAACAT at -106 (score 6.2)
  gdhA (str0430): Glutamate dehydrogenase, NADP-specific (EC 1.4.1.4)
Operon citB-citZ-icd
  Site: ATGTAATAAAACATCACAC at -98 (score 5.2)
  citB (str1268): Aconitate hydratase (EC 4.2.1.3)
  citZ (str1267): Citrate synthase (EC 2.3.3.1)
  icd (str1266): Isocitrate dehydrogenase [NADP] (EC 1.1.1.42)
Operon glnR-glnA
  Site: GTGTAAGAAAAAGTGACAT at -75 (score 5)
  glnR (str1777): Nitrogen metabolism transcriptional regulator GlnR, MerR family
  glnA (str1776): Glutamine synthetase type I (EC 6.3.1.2)
Operon asnA
  Site: ATGTAATAAAAACTAACAT at -114 (score 5.7)
  asnA (str0377): Aspartate--ammonia ligase (EC 6.3.1.1)
Operon nrgA-nrgB
  Sites: ATGTTAGAAAATAAAAAAT at -61 (score 5.2); GTGTGATATTATTTAACAT at -2 (score 5.3)
  nrgA (str0494): Ammonium transporter
  nrgB (str0495): Nitrogen regulatory protein PII
Operon gluQ-gluH-gluM-gluP
  Site: ATGTTAGAAAATCTAACAA at -43 (score 6)
  gluQ (str1161): Glutamate ABC transporter, ATP-binding protein
  gluH (str1162): Glutamate ABC transporter, substrate-binding protein
  gluM (str1163): Glutamate ABC transporter, permease protein 1
  gluP (str1164): Glutamate ABC transporter, permease protein 2
Operon glnP-glnQ
  Site: TTGTTATATTTTATAACAT at -96 (score 5.7)
  glnP (str1501): Glutamine ABC transporter, permease and substrate-binding protein
  glnQ (str1502): Glutamine ABC transporter, ATP-binding protein
